EC 1.5.1.40: 8-hydroxy-5-deazaflavin:NADPH oxidoreductase

Reaction catalysed:
- reduced coenzyme F420-(gamma-L-Glu)(n) + NADP(+) = oxidized coenzyme F420-(gamma-L-Glu)(n) + NADPH + 2 H(+)
Comments:
- The enzyme has an absolute requirement for both the 5-deazaflavin structure and the presence of an 8-hydroxy group in the substrate.
- Formerly EC 1.6.99.n1.
Class: Oxidoreductases (EC 1.-.-.-) > Acting on the CH-NH group of donors (EC 1.5.-.-) > With NAD(+) or NADP(+) as acceptor (EC 1.5.1.-)
Rhea reactions: reduced coenzyme F420-(gamma-L-Glu)(n) + NADP(+) = oxidized coenzyme F420-(gamma-L-Glu)(n) + NADPH + 2 H(+) (RHEA:31363)

Swiss-Prot proteins (5 in 5 organisms):
- Archaeoglobus fulgidus (strain ATCC 49558 / DSM 4304 / JCM 9628 / NBRC 100126 / VC-16): fno (O29370)
- Methanocaldococcus jannaschii (strain ATCC 43067 / DSM 2661 / JAL-1 / JCM 10045 / NBRC 100440) (Methanococcus jannaschii): fno (Q58896)
- Methanogenium organophilum: fno (P80951)
- Methanothermobacter marburgensis (strain ATCC BAA-927 / DSM 2133 / JCM 14651 / NBRC 100331 / OCM 82 / Marburg) (Methanobacterium thermoautotrophicum): fno (D9PVP5)
- Methanothermobacter thermautotrophicus (strain ATCC 29096 / DSM 1053 / JCM 10044 / NBRC 100330 / Delta H) (Methanobacterium thermoautotrophicum): fno (O26350)
